antofine
Homo sapiens, Comparative Toxicogenomics Database, MeSH C473343

Antofine results in decreased expression of mRNA:
- ABCB1 (PMID 22120505)

Antofine results in decreased expression of protein:
- ABCB1 (PMID 22120505)
